NLGN4Y-AS1 (Homo sapiens): relations recorded in Comparative Toxicogenomics Database

NLGN4Y-AS1 is affected by S-(1,2-dichlorovinyl)-L-cysteine [PMID 35811015]; lipopolysaccharide [PMID 35811015].